AMP biosynthesis via de novo pathway in Lactococcus lactis subsp. cremoris (strain SK11)

Class: Purine metabolism

Sub-pathway: AMP from IMP
Step 1 of 2: Adenylosuccinate synthetase, gene purA (LACR_2207), UniProt Q02WK8, EC 6.3.4.4
  IMP + L-aspartate + GTP = N(6)-(1,2-dicarboxyethyl)-AMP + GDP + phosphate + 2 H(+) [RHEA:15753]
  Cofactors: Mg(2+)
  Location: Cytoplasm
  Function: Plays an important role in the de novo pathway of purine nucleotide biosynthesis. Catalyzes the first committed step in the biosynthesis of AMP from IMP.
  Evidence for the pathway: by sequence model
